GNA13
Organism: Homo sapiens
Protein name: Guanine nucleotide-binding protein subunit alpha-13

Receptors in cell-cell communication lists:
TBXA2R (Thromboxane A2 receptor): listed by Cellinker (via LIANA)